iJB785: Fatty acid biosynthesis
Organism: Synechococcus elongatus PCC 7942
39 reactions and 13 genes.

1. 3-hydroxyacyl-[acyl-carrier-protein] dehydratase (n-C4:0)
   (R)-3-Hydroxybutanoyl-[acyl-carrier protein] ⇌ But-2-enoyl-[acyl-carrier protein] + H2O  (cytosol)
   Genes: SYNPCC7942_RS04785

2. Enoyl-[acyl-carrier-protein] reductase (NADPH) (n-C4:0), EC 2.3.1.86
   But-2-enoyl-[acyl-carrier protein] + H+ + NADPH → Butyryl-ACP (n-C4:0ACP) + NADP+  (cytosol)
   Genes: SYNPCC7942_RS00640

3. 3-oxoacyl-[acyl-carrier-protein] synthase (n-C6:0), EC 2.3.1.86
   Butyryl-ACP (n-C4:0ACP) + H+ + Malonyl-[acyl-carrier protein] → 3-Oxohexanoyl-[acyl-carrier protein] + Acyl carrier protein + CO2  (cytosol)
   Genes: SYNPCC7942_RS02730

4. 3-oxoacyl-[acyl-carrier-protein] reductase (n-C6:0), EC 2.3.1.86, 2.3.1.-, 2.3.1.85, 1.1.1.100
   3-Oxohexanoyl-[acyl-carrier protein] + H+ + NADPH ⇌ (R)-3-Hydroxyhexanoyl-[acyl-carrier protein] + NADP+  (cytosol)
   Genes: SYNPCC7942_RS03505

5. 3-hydroxyacyl-[acyl-carrier-protein] dehydratase (n-C6:0), EC 2.3.1.85, 4.2.1.58, 2.3.1.86, 4.2.1.59, 2.3.1.-
   (R)-3-Hydroxyhexanoyl-[acyl-carrier protein] ⇌ H2O + Trans-Hex-2-enoyl-[acyl-carrier protein]  (cytosol)
   Genes: SYNPCC7942_RS04785

6. Enoyl-[acyl-carrier-protein] reductase (NADPH) (n-C6:0), EC 2.3.1.86
   H+ + NADPH + Trans-Hex-2-enoyl-[acyl-carrier protein] → Hexanoyl-ACP (n-C6:0ACP) + NADP+  (cytosol)
   Genes: SYNPCC7942_RS00640

7. 3-oxoacyl-[acyl-carrier-protein] synthase (n-C8:0), EC 2.3.1.86
   H+ + Hexanoyl-ACP (n-C6:0ACP) + Malonyl-[acyl-carrier protein] → 3-Oxooctanoyl-[acyl-carrier protein] + Acyl carrier protein + CO2  (cytosol)
   Genes: SYNPCC7942_RS02730

8. 3-oxoacyl-[acyl-carrier-protein] reductase (n-C8:0), EC 2.3.1.86, 2.3.1.-, 2.3.1.85, 1.1.1.100
   3-Oxooctanoyl-[acyl-carrier protein] + H+ + NADPH ⇌ (R)-3-Hydroxyoctanoyl-[acyl-carrier protein] + NADP+  (cytosol)
   Genes: SYNPCC7942_RS03505

9. 3-hydroxyacyl-[acyl-carrier-protein] dehydratase (n-C8:0), EC 2.3.1.85, 4.2.1.58, 2.3.1.86, 4.2.1.61, 4.2.1.59, 2.3.1.-
   (R)-3-Hydroxyoctanoyl-[acyl-carrier protein] ⇌ H2O + Trans-Oct-2-enoyl-[acyl-carrier protein]  (cytosol)
   Genes: SYNPCC7942_RS04785

10. Enoyl-[acyl-carrier-protein] reductase (NADPH) (n-C8:0), EC 2.3.1.86
   H+ + NADPH + Trans-Oct-2-enoyl-[acyl-carrier protein] → NADP+ + Octanoyl-ACP (n-C8:0ACP)  (cytosol)
   Genes: SYNPCC7942_RS00640

11. 3-oxoacyl-[acyl-carrier-protein] synthase (n-C10:0), EC 2.3.1.86
   H+ + Malonyl-[acyl-carrier protein] + Octanoyl-ACP (n-C8:0ACP) → 3-Oxodecanoyl-[acyl-carrier protein] + Acyl carrier protein + CO2  (cytosol)
   Genes: SYNPCC7942_RS02730

12. 3-oxoacyl-[acyl-carrier-protein] reductase (n-C10:0), EC 2.3.1.86, 2.3.1.-, 2.3.1.85, 1.1.1.100
   3-Oxodecanoyl-[acyl-carrier protein] + H+ + NADPH ⇌ (R)-3-Hydroxydecanoyl-[acyl-carrier protein] + NADP+  (cytosol)
   Genes: SYNPCC7942_RS03505

13. 3-hydroxyacyl-[acyl-carrier-protein] dehydratase (n-C10:0), EC 2.3.1.85, 4.2.1.58, 4.2.1.60, 2.3.1.86, 4.2.1.61, 4.2.1.59, 2.3.1.-
   (R)-3-Hydroxydecanoyl-[acyl-carrier protein] ⇌ H2O + Trans-Dec-2-enoyl-[acyl-carrier protein]  (cytosol)
   Genes: SYNPCC7942_RS04785

14. Enoyl-[acyl-carrier-protein] reductase (NADPH) (n-C10:0), EC 2.3.1.86
   H+ + NADPH + Trans-Dec-2-enoyl-[acyl-carrier protein] → Decanoyl-ACP (n-C10:0ACP) + NADP+  (cytosol)
   Genes: SYNPCC7942_RS00640

15. 3-oxoacyl-[acyl-carrier-protein] synthase (n-C12:0), EC 2.3.1.86
   Decanoyl-ACP (n-C10:0ACP) + H+ + Malonyl-[acyl-carrier protein] → 3-Oxododecanoyl-[acyl-carrier protein] + Acyl carrier protein + CO2  (cytosol)
   Genes: SYNPCC7942_RS02730

16. 3-oxoacyl-[acyl-carrier-protein] reductase (n-C12:0), EC 2.3.1.86, 2.3.1.-, 2.3.1.85, 1.1.1.100
   3-Oxododecanoyl-[acyl-carrier protein] + H+ + NADPH ⇌ (R)-3-Hydroxydodecanoyl-[acyl-carrier protein] + NADP+  (cytosol)
   Genes: SYNPCC7942_RS03505

17. 3-hydroxyacyl-[acyl-carrier-protein] dehydratase (n-C12:0), EC 2.3.1.85, 4.2.1.58, 4.2.1.60, 2.3.1.86, 4.2.1.61, 4.2.1.59, 2.3.1.-
   (R)-3-Hydroxydodecanoyl-[acyl-carrier protein] ⇌ H2O + Trans-Dodec-2-enoyl-[acyl-carrier protein]  (cytosol)
   Genes: SYNPCC7942_RS04785

18. Enoyl-[acyl-carrier-protein] reductase (NADPH) (n-C12:0), EC 2.3.1.86
   H+ + NADPH + Trans-Dodec-2-enoyl-[acyl-carrier protein] → Dodecanoyl-ACP (n-C12:0ACP) + NADP+  (cytosol)
   Genes: SYNPCC7942_RS00640

19. 3-oxoacyl-[acyl-carrier-protein] synthase (n-C14:0), EC 2.3.1.86
   Dodecanoyl-ACP (n-C12:0ACP) + H+ + Malonyl-[acyl-carrier protein] → 3-Oxotetradecanoyl-[acyl-carrier protein] + Acyl carrier protein + CO2  (cytosol)
   Genes: SYNPCC7942_RS02730

20. 3-oxoacyl-[acyl-carrier-protein] reductase (n-C14:0), EC 2.3.1.86, 2.3.1.-, 2.3.1.85, 1.1.1.100
   3-Oxotetradecanoyl-[acyl-carrier protein] + H+ + NADPH ⇌ (R)-3-Hydroxytetradecanoyl-[acyl-carrier protein] + NADP+  (cytosol)
   Genes: SYNPCC7942_RS03505

21. 3-hydroxyacyl-[acyl-carrier-protein] dehydratase (n-C14:0), EC 2.3.1.85, 2.3.1.86, 4.2.1.61, 4.2.1.59, 2.3.1.-
   (R)-3-Hydroxytetradecanoyl-[acyl-carrier protein] ⇌ H2O + Trans-Tetradec-2-enoyl-[acyl-carrier protein]  (cytosol)
   Genes: SYNPCC7942_RS04785

22. Enoyl-[acyl-carrier-protein] reductase (NADPH) (n-C14:0), EC 2.3.1.86
   H+ + NADPH + Trans-Tetradec-2-enoyl-[acyl-carrier protein] → Myristoyl-ACP (n-C14:0ACP) + NADP+  (cytosol)
   Genes: SYNPCC7942_RS00640

23. 3-oxoacyl-[acyl-carrier-protein] synthase (n-C16:0), EC 2.3.1.86
   H+ + Malonyl-[acyl-carrier protein] + Myristoyl-ACP (n-C14:0ACP) → 3-Oxohexadecanoyl-[acyl-carrier protein] + Acyl carrier protein + CO2  (cytosol)
   Genes: SYNPCC7942_RS02730

24. 3-oxoacyl-[acyl-carrier-protein] reductase (n-C16:0), EC 2.3.1.86, 2.3.1.-, 2.3.1.85, 1.1.1.100
   3-Oxohexadecanoyl-[acyl-carrier protein] + H+ + NADPH ⇌ R-3-hydroxypalmitoyl-[acyl-carrier protein] + NADP+  (cytosol)
   Genes: SYNPCC7942_RS03505

25. 3-hydroxyacyl-[acyl-carrier-protein] dehydratase (n-C16:0), EC 2.3.1.85, 2.3.1.86, 4.2.1.61, 4.2.1.59, 2.3.1.-
   R-3-hydroxypalmitoyl-[acyl-carrier protein] ⇌ H2O + Trans-Hexadec-2-enoyl-[acyl-carrier protein]  (cytosol)
   Genes: SYNPCC7942_RS04785

26. Enoyl-[acyl-carrier-protein] reductase (NADPH) (n-C16:0), EC 1.3.1.10
   H+ + NADPH + Trans-Hexadec-2-enoyl-[acyl-carrier protein] → NADP+ + Palmitoyl-ACP (n-C16:0ACP)  (cytosol)
   Genes: SYNPCC7942_RS00640

27. 3-oxoacyl-[acyl-carrier-protein] synthase (n-C18:0), EC 2.3.1.41
   H+ + Malonyl-[acyl-carrier protein] + Palmitoyl-ACP (n-C16:0ACP) → 3-Oxooctadecanoyl-[acyl-carrier protein] + Acyl carrier protein + CO2  (cytosol)
   Genes: SYNPCC7942_RS02730

28. 3-oxoacyl-[acyl-carrier-protein] reductase (n-C18:0), EC 1.1.1.100
   3-Oxooctadecanoyl-[acyl-carrier protein] + H+ + NADPH ⇌ (R)-3-Hydroxyoctadecanoyl-[acyl-carrier protein] + NADP+  (cytosol)
   Genes: SYNPCC7942_RS03505

29. 3-hydroxyacyl-[acyl-carrier-protein] dehydratase (n-C18:0), EC 4.2.1.61, 4.2.1.-, 2.3.1.-
   (R)-3-Hydroxyoctadecanoyl-[acyl-carrier protein] ⇌ H2O + Trans-octadec-2-enoyl-[acyl-carrier protein]  (cytosol)
   Genes: SYNPCC7942_RS04785

30. Enoyl-[acyl-carrier-protein] reductase (NADPH) (n-C18:0), EC 1.3.1.10
   H+ + NADPH + Trans-octadec-2-enoyl-[acyl-carrier protein] ⇌ NADP+ + Octadecanoyl-ACP (n-C18:0ACP)  (cytosol)
   Genes: SYNPCC7942_RS00640

31. Aldehyde reductase octadecanal NADP
   H+ + NADPH + Octadecanoyl-ACP (n-C18:0ACP) → Acyl carrier protein + NADP+ + Octadecanal  (cytosol)
   Genes: SYNPCC7942_RS08140

32. Acetyl-CoA ACP transacylase, EC 2.3.1.180, 2.3.1.85, 2.3.1.86, 2.3.1.179, 2.3.1.-, 2.3.1.38, 2.3.1.41
   Acyl carrier protein + Acetyl-CoA → Acetyl-ACP + CoA  (cytosol)
   Genes: SYNPCC7942_RS07445

33. Beta-ketoacyl-ACP synthase, EC 2.3.1.180, 2.3.1.85, 2.3.1.86, 2.3.1.179, 2.3.1.-, 2.3.1.41
   Acetyl-ACP + H+ + Malonyl-[acyl-carrier protein] → Acyl carrier protein + Acetoacetyl-ACP + CO2  (cytosol)
   Genes: SYNPCC7942_RS02730

34. Malonyl-CoA-ACP transacylase, EC 2.3.1.85, 2.3.1.86, 2.3.1.0, 2.3.1.39, 2.3.1.-
   Acyl carrier protein + Malonyl CoA → CoA + Malonyl-[acyl-carrier protein]  (cytosol)
   Genes: SYNPCC7942_RS07450

35. Beta-ketoacyl-ACP synthase (2), EC 2.3.1.180
   Acetyl-CoA + H+ + Malonyl-[acyl-carrier protein] → Acetoacetyl-ACP + CO2 + CoA  (cytosol)
   Genes: SYNPCC7942_RS07445

36. 3-oxoacyl-[acyl-carrier-protein] reductase (n-C4:0)
   (R)-3-Hydroxybutanoyl-[acyl-carrier protein] + NADP+ ⇌ Acetoacetyl-ACP + H+ + NADPH  (cytosol)
   Genes: SYNPCC7942_RS03505

37. Acyl-[acyl-carrier-protein] synthetase  (n-C18:0), EC 6.2.1.20
   Acyl carrier protein + ATP + Octadecanoate (n-C18:0) → AMP + Octadecanoyl-ACP (n-C18:0ACP) + Diphosphate  (cytosol)
   Genes: SYNPCC7942_RS04725

38. Aldehyde decarbonylase- C17 forming
   H+ + 2 NADPH + O2 + Octadecanal → Formate + H2O + Heptadecane + 2 NADP+  (cytosol)
   Genes: SYNPCC7942_RS08135

39. Acetyl-CoA carboxylase, EC 6.4.1.2
   Acetyl-CoA + ATP + Bicarbonate → ADP + H+ + Malonyl CoA + Phosphate  (cytosol)
   Genes: SYNPCC7942_RS07060 and SYNPCC7942_RS08145 and SYNPCC7942_RS09925 and SYNPCC7942_RS13030